Pyruvate metabolism in Plasmodium knowlesi strain H
Subsystem of iAM_Pk459, a genome-scale metabolic model of Plasmodium knowlesi strain H. It holds 2 reactions and 1 gene.
The model file names no subsystems; reactions are grouped by the subsystem or pathway that their identifiers have in BiGG, VMH, KEGG or MetaCyc, so a group may be only a fragment of its pathway.

1. Methyglyoxylate synthase 2 (from g3p) (MGSA2)
   Glyceraldehyde 3-phosphate → Methylglyoxal + Phosphate  (cytosol)

2. Acetyl-CoA synthetase (ACS), EC 6.2.1.1
   Acetate + ATP + CoA ⇌ Acetyl-CoA + AMP + Diphosphate  (cytosol)
   Genes: PKNH_1122000